Caption: PTP1B dephosphorylates and promotes the degradation of PITX1 via the proteasome pathway. As upstream of PITX1, PTP1B is directly involved in inhibiting the expression of PITX1, as shown in the magnification of the dashed circle area, PTP1B can dephosphorylate the 160, 175 and 179 sites of PITX1, making PITX1 unstable and degraded through the proteasome pathway, so that PITX1 cannot promote RASAL1-induced RAS inactivation and initiation of the p53 signaling pathway. Therefore, overexpression of PTP1B can inhibit PITX1-mediated cell cycle arrest and promote tumor cell survival.
Paper: PITX1 plays essential functions in cancer. Jingpu Zhao, et al. Front Oncol. 2023;13(49):1253238. PMC10570508, F3
Pathway figure: PTP1B dephosphorylates and promotes the degradation of PITX1 via the proteasome pathway
